# AURKA
Organism: Homo sapiens

Complexes listed under this subunit:
AURKA, TACC3 [PDB; PDB:5odt]
AURKA, MYCN [PDB; PDB:5g1x, PDB:7ztl]
AURKA x2, CEP192 x2 [PDB, hu.MAP2; PDB:8pr7]
AURKA-INPP5E complex: AURKA, INPP5E [CORUM; PMID 25395580]
RasGAP-AURKA-survivin complex: AURKA, BIRC5, RASA1 [CORUM; PMID 11976319]
AURKA x2, TPX2 x2 [PDB; PDB:5lxm, PDB:4c3p, PDB:3ha6, PDB:1ol5, PDB:3e5a]
AURKA-HDAC6 cilia-disassembly complex: AURKA, HDAC6 [CORUM; PMID 25367221]
Tacc1-chTOG-AuroraA  complex: AURKA, TACC1, CKAP5 [CORUM, Compleat; PMID 14603251]
AURKA x6 [PDB; PDB:2bmc, PDB:3o50, PDB:3h10, PDB:3w2c, PDB:2c6e, PDB:2j4z, PDB:4j8n, PDB:3h0z]